MNXR174663: Mg2+-ATPase

Reaction: H(+) [side 1] + 1-tetracosanoyl-2-(9Z-octadecenoyl)-sn-glycero-3-phospho-L-serine [side 2] + ADP [side 1] + phosphate [side 1] = 1-tetracosanoyl-2-(9Z-octadecenoyl)-sn-glycero-3-phospho-L-serine [side 1] + ATP [side 1] + H2O [side 1]
Mass and charge balanced. Transport between compartments.
Compounds:
- H(+) (MNXM1; mnx:PROTON), H, charge 1, SMILES [H+]
- 1-tetracosanoyl-2-(9Z-octadecenoyl)-sn-glycero-3-phospho-L-serine (MNXM32634; slm:000006387), C48H91NO10P, charge -1, SMILES CCCCCCCC/C=C\CCCCCCCC(=O)O[C@H](COC(=O)CCCCCCCCCCCCCCCCCCCCCCC)COP(=O)([O-])OC[C@H]([NH3+])C(=O)[O-]
- ADP (MNXM40333; chebi:456216), C10H12N5O10P2, charge -3, SMILES NC1=NC=NC2=C1N=CN2[C@@H]1O[C@H](COP(=O)([O-])OP(=O)([O-])[O-])[C@@H](O)[C@H]1O
- phosphate (MNXM9; chebi:43474), HO4P, charge -2, SMILES [H]OP(=O)([O-])[O-]
- ATP (MNXM3; chebi:30616), C10H12N5O13P3, charge -4, SMILES NC1=NC=NC2=C1N=CN2[C@@H]1O[C@H](COP(=O)([O-])OP(=O)([O-])OP(=O)([O-])[O-])[C@@H](O)[C@H]1O
- H2O (WATER; mnx:WATER), H2O, charge 0, SMILES [H]O[H]
EC numbers: 3.6.3.1 (Transferred entry: 7.6.2.1)

The same reaction in each source database:
- ModelSEED rxn18336 (Mg2+-ATPase; 3.6.3.1-RXN.ce.metaexp.CPD-8408_CPD-8408; ATP phosphohydrolase (phospholipid-flipping); aminophospholipid-transporting ATPase; flippase; phospholipid-translocating ATPase): H2O [inside] + ATP [inside] + 1-24:0-2-18:1-phosphatidylserine [inside] = ADP [inside] + Phosphate [inside] + H+ [inside] + 1-24:0-2-18:1-phosphatidylserine [outside]
